Regulog: GcvA - Enterobacteriales
Species: Enterobacteriales
Database: RegPrecise 3
Biological process: Glycine metabolism
Effector: Glycine
Regulator family: LysR
Regulator type: Transcription factor
Regulation mode: dual
Genomes: Salmonella typhimurium LT2 (4 genes); Yersinia pestis KIM (4 genes); Erwinia carotovora subsp. atroseptica SCRI1043 (4 genes); Photorhabdus luminescens subsp. laumondii TTO1 (4 genes); Klebsiella pneumoniae subsp. pneumoniae MGH 78578 (4 genes); Citrobacter koseri ATCC BAA-895 (3 genes); Serratia proteamaculans 568 (4 genes); Enterobacter sp. 638 (4 genes); Edwardsiella tarda EIB202 (4 genes); Escherichia coli str. K-12 substr. MG1655 (4 genes); Proteus mirabilis HI4320 (4 genes); Erwinia amylovora ATCC 49946 (4 genes)
Most common sites: ATAAAAAAAACTAAT, ATTAAAAAAACTAAT, TTGAAATAATCTAAT, TTGAAATATTCTAAT, ATTATATTTTCTAAT, ATTACAAAAACTAAT

Regulated gene orthologs, most conserved first:
- gcvT (Aminomethyltransferase (glycine cleavage system T protein) (EC 2.1.2.10)): 12 of 12 genomes (STM3055, y3294, ECA0743, plu3598, KPN_03341, CKO_04269, Spro_3916, Ent638_3324, ETAE_2941, b2905, PMI2021, EAM_2791)
- gcvH (Glycine cleavage system H protein): 12 of 12 genomes (STM3054, y3293, ECA0744, plu3597, KPN_03340, CKO_04268, Spro_3915, Ent638_3323, ETAE_2940, b2904, PMI2020, EAM_2790)
- gcvA (Glycine cleavage system transcriptional activator GcvA): 12 of 12 genomes (STM2982, y3154, ECA1015, plu0652, KPN_03159, CKO_04171, Spro_3805, Ent638_3254, ETAE_0719, b2808, PMI2301, EAM_2719)
- gcvP (Glycine dehydrogenase [decarboxylating] (glycine cleavage system P protein) (EC 1.4.4.2)): 11 of 12 genomes (STM3053, y3292, ECA0745, plu3596, KPN_03339, Spro_3914, Ent638_3322, ETAE_2939, b2903, PMI2019, EAM_2789)
